# C1x-C8x:*-*:C2x+C2y-C8x+C8y; C1y-C8x:C6a-*:C2x+C2y-C8x+C8y
KEGG reaction class RC03476 (atom-type changes at the reaction centre, the different atoms and the matched atoms)

Substrate-product pairs:
  (1R,6R)-1,4,5,5a,6,9-Hexahydrophenazine-1,6-dicarboxylate / (1R,10aS)-1,4,10,10a-Tetrahydrophenazine-1-carboxylate
  (1R)-1,4,5,10-Tetrahydrophenazine-1-carboxylate / 5,10-Dihydrophenazine

Reactions:
  (1R,6R)-1,4,5,5a,6,9-Hexahydrophenazine-1,6-dicarboxylate + Oxygen <=> (1R,10aS)-1,4,10,10a-Tetrahydrophenazine-1-carboxylate + Hydrogen peroxide + CO2 (R11570)
  (1R)-1,4,5,10-Tetrahydrophenazine-1-carboxylate + Oxygen <=> 5,10-Dihydrophenazine + Hydrogen peroxide + CO2 (R11572)

Pathways:
  Phenazine biosynthesis (rn00405)
  Metabolic pathways (rn01100)
  Biosynthesis of secondary metabolites (rn01110)
